Ras1 and Ras2 are activated upon nutrient availability signaling, glucose in particular
The Yeast Saccharomyces cerevisiae as a Model for Understanding RAS Proteins and Their Role in Human Tumorigenesis. Giulia Cazzanelli, et al. Cells. 2018 Feb;7(2):14. PMC5850102, Figure 8

Ras1 and Ras2 are activated upon nutrient availability signaling, glucose in particular. The GEF proteins Cdc25 or Sdc25 catalyze the liberation of GDP and the binding of GTP. Active RAS proteins activate in turn adenylate cyclase, which produces cAMP. This second messenger binds to the inhibitory unit of PKA, releasing the catalytic unit, which phosphorylates multiple downstream targets, leading to the activation of a variety of cellular processes or to the inhibition of transcription factors that control stress response. The pathway can be inactivated by the hydrolysis of cAMP by the phosphodiesterases Pde1 and Pde2, and by the GTPase activity of the GAPs Ira1 and Ira2.

Candidate Homo sapiens genes, from OCR of the figure and alias matching: PDE4B, PDE4C, PDE2A, PDE3A, PDE4A, PDE6A, PDE7B, PDE3B, PDE4D, PDE1C, PDE1A, PDE11A, ACTC1, ACTG1, PDE1B, PDE7A, PDE10A, PRKAR2B, KRAS, NRAS, PDE8B, HRAS, ACTA2, ACTB, CDC25C, PRKAR1A, PRKACA, PDE6C, TBL1XR1, PDE8A, PDE9A, PRKACB, PDE6B, PRKAR1B, ACTA1, PRKACG, CDC25A, PRKAR2A, ACTG2, CDC25B
